Regulon: PtxS regulon
Species: Ralstonia eutropha H16
Database: RegPrecise 3
Biological process: 2-ketogluconate utilization
Effector: 2-keto-D-gluconate
Regulator family: LacI
Regulator locus tag: H16_B1806
Regulog: PtxS - Ralstonia
Regulator type: Transcription factor
Regulation mode: repressor
Size: 8 genes in 2 operons
Method: comparative genomics reconstruction; positions are relative to the first gene's start codon

Regulated operons:
Operon ptxS
  Site: TCGTGAAACTGGTTTCACCG at -33 (score 4.9)
  ptxS (H16_B1806): 2-ketogluconate utilization repressor PtxS, LacI family
Operon kguS-kguC-kguB-kguA-kguE-kguK-kguD
  Site: TCCTGAAACCGGTTTCAAAA at -79 (score 6.2)
  kguS (H16_B1807): Putative 2-ketogluconate ABC transporter, substrate-binding component
  kguC (H16_B1808): Putative 2-ketogluconate ABC transporter, permease component
  kguB (H16_B1809): Putative 2-ketogluconate ABC transporter, permease component
  kguA (H16_B1810): Putative 2-ketogluconate ABC transporter, ATPase component
  kguE (H16_B1811): Epimerase KguE
  kguK (H16_B1812): 2-ketogluconate kinase EC=2.7.1.13
  kguD (H16_B1813): 2-ketogluconate-6-phosphate reductase EC=1.1.1.43
